Glycan biosynthesis: steps and enzymes across species

Class: Glycan biosynthesis. Curated in 2 organisms.

Members:
- Protein MANNAN SYNTHESIS-RELATED 1 (EC 2.4.1.-), 1 protein
- Protein MANNAN SYNTHESIS-RELATED 2 (EC 2.4.1.-), 1 protein
- Protein MANNAN SYNTHESIS-RELATED (EC 2.4.1.-), 1 protein
